A compound

[Properties]
  Formula: C6H13O9P
  Exact mass: 260.0297
  Mol weight: 260.14

[Pathways]
  Ascorbate and aldarate metabolism (map00053)

Name of this compound: L-Gulose 1-phosphate
KEGG compound C15924

[Cross-references]
  PubChem: 47205242
  ChEBI: 80181
  J-GLOBAL: J2.796.906B
